Transferred to 5.4.2.4
EC 2.7.5.4
Class: Transferases > Transferring phosphorus-containing groups > Phosphotransferases with regeneration of donors, apparently catalysing intramolecular transfers (deleted sub-subclass)

[Comment]
- Transferred entry: bisphosphoglyceromutase. Now EC 5.4.2.4, bisphosphoglycerate mutase

[History]
- EC 2.7.5.4 created 1961, deleted 1984
